Pathway: proteasomal Pup-dependent pathway
Organism: Kribbella flavida (strain DSM 17836 / JCM 10339 / NBRC 14399)

Class: Protein degradation

Member: Proteasome-associated ATPase, gene arc (Kfla_3217), UniProt D2Q4G5
  Function: ATPase which is responsible for recognizing, binding, unfolding and translocation of pupylated proteins into the bacterial 20S proteasome core particle. May be essential for opening the gate of the 20S proteasome via an interaction with its C-terminus, thereby allowing substrate entry and access to the site of proteolysis. Thus, the C-termini of the proteasomal ATPase may function like a 'key in a lock' to induce gate opening and therefore regulate proteolysis.
  Evidence for the pathway: by sequence model
Member: Pup--protein ligase, gene pafA (Kfla_5110), UniProt D2Q3K3, EC 6.3.1.19
  ATP + [prokaryotic ubiquitin-like protein]-L-glutamate + [protein]-L-lysine = ADP + phosphate + N(6)-([prokaryotic ubiquitin-like protein]-gamma-L-glutamyl)-[protein]-L-lysine.
  Function: Catalyzes the covalent attachment of the prokaryotic ubiquitin-like protein modifier Pup to the proteasomal substrate proteins, thereby targeting them for proteasomal degradation. This tagging system is termed pupylation. The ligation reaction involves the side-chain carboxylate of the C-terminal glutamate of Pup and the side-chain amino group of a substrate lysine.
  Evidence for the pathway: by sequence model
Member: Proteasome subunit alpha, gene prcA (Kfla_3227), UniProt D2Q4H5
  Regulation: The formation of the proteasomal ATPase ARC-20S proteasome complex, likely via the docking of the C-termini of ARC into the intersubunit pockets in the alpha-rings, may trigger opening of the gate for substrate entry. Interconversion between the open-gate and close-gate conformations leads to a dynamic regulation of the 20S proteasome proteolysis activity.
  Location: Cytoplasm
  Function: Component of the proteasome core, a large protease complex with broad specificity involved in protein degradation.
  Evidence for the pathway: by sequence model
Member: Proteasome subunit beta, gene prcB (Kfla_3226), UniProt D2Q4H4, EC 3.4.25.1
  Cleavage of peptide bonds with very broad specificity.
  Regulation: The formation of the proteasomal ATPase ARC-20S proteasome complex, likely via the docking of the C-termini of ARC into the intersubunit pockets in the alpha-rings, may trigger opening of the gate for substrate entry. Interconversion between the open-gate and close-gate conformations leads to a dynamic regulation of the 20S proteasome proteolysis activity.
  Location: Cytoplasm
  Evidence for the pathway: by sequence model
